aristolochic acid I
Danio rerio, Comparative Toxicogenomics Database, MeSH C000228

Aristolochic acid I results in increased expression of mRNA:
- ccn2a, clu, hmox1a (PMID 33722575)
- mpx, ptgs2a, TNF (PMID 22472514)

Aristolochic acid I results in increased expression of:
- havcr1, pcna (PMID 39921188)

Aristolochic acid I affects the expression of mRNA:
- cdh17 (PMID 33722575)

Interactions in context:
- WNT7BA protein affects the reaction [aristolochic acid I results in increased expression of HAVCR1] (PMID 39921188)
- WNT7BA protein affects the reaction [aristolochic acid I results in increased expression of PCNA] (PMID 39921188)

Effects on cell and tissue processes:
- aristolochic acid I results in increased apoptotic process, in Kidney Tubules, Epithelial Cells (PMID 39921188)
- WNT7BA protein affects the reaction [aristolochic acid I results in increased apoptotic process], in Kidney Tubules, Epithelial Cells (PMID 39921188)
- [aristolochic acid I affects larval development] which affects bone development, in Embryo, Nonmammalian, Spine (PMID 39921188)
- aristolochic acid I results in decreased hatching, in Embryo, Nonmammalian (PMID 39921188)
- [aristolochic acid I affects larval development] which affects kidney development, in Embryo, Nonmammalian, Kidney (PMID 39921188)
- WNT7BA protein affects the reaction [[aristolochic acid I affects larval development] which affects kidney development], in Embryo, Nonmammalian, Kidney (PMID 39921188)
- aristolochic acid I affects larval development, in Embryo, Nonmammalian (PMID 39921188)
- [aristolochic acid I affects larval development] which affects pericardium development, in Embryo, Nonmammalian, Pericardium (PMID 39921188)
